Sodium Chloride
Oryctolagus cuniculus, Comparative Toxicogenomics Database, MeSH D012965

Effects on cell and tissue processes:
- Sodium Chloride results in decreased manganese ion transmembrane transport, in Reticulocytes, Cells, Cultured (PMID 8735697)
- Sodium Chloride results in decreased manganese ion transmembrane transport, in Erythrocytes, Cells, Cultured (PMID 8735697)
- 2-(3,4-dimethoxybenzyl)-7-(1-(1-hydroxyethyl)-4-phenylbutyl)-5-methylimidazo(5,1-f)(1,2,4)triazin-4 (3H)-one promotes the reaction [Sodium Chloride results in increased tubuloglomerular feedback], in Kidney, Arterioles (PMID 22771768)
- 6-anilino-5,8-quinolinedione inhibits the reaction [tricarbonylchloro(glycinato)ruthenium(II) inhibits the reaction [Sodium Chloride results in increased tubuloglomerular feedback]], in Kidney, Arterioles (PMID 22771768)
- 6-anilino-5,8-quinolinedione promotes the reaction [Sodium Chloride results in increased tubuloglomerular feedback], in Kidney, Arterioles (PMID 22771768)
- Bucladesine inhibits the reaction [tricarbonylchloro(glycinato)ruthenium(II) inhibits the reaction [Sodium Chloride results in increased tubuloglomerular feedback]], in Kidney, Arterioles (PMID 22771768)
- Bucladesine promotes the reaction [Sodium Chloride results in increased tubuloglomerular feedback], in Kidney, Arterioles (PMID 22771768)
- KT 5823 inhibits the reaction [tricarbonylchloro(glycinato)ruthenium(II) inhibits the reaction [Sodium Chloride results in increased tubuloglomerular feedback]], in Kidney, Arterioles (PMID 22771768)
- KT 5823 promotes the reaction [Sodium Chloride results in increased tubuloglomerular feedback], in Kidney, Arterioles (PMID 22771768)
- Sodium Chloride results in increased tubuloglomerular feedback, in Kidney, Arterioles (PMID 22771768)
- tricarbonylchloro(glycinato)ruthenium(II) inhibits the reaction [Sodium Chloride results in increased tubuloglomerular feedback], in Kidney, Arterioles (PMID 22771768)
